EC 4.6.1.1: adenylate cyclase (BRENDA) (part 14 of 25)
Reaction: ATP = 3',5'-cyclic AMP + diphosphate

KM (continued):
- 0.62 mM for ATP (recombinant form VC1-IIC2, 30°C, pH 7.4, 10 mM Mn2+, 0.1 mM forskolin); Mammalia [Mou 2005]
- 0.68 mM for ATP (recombinant form VC1-IIC2, 30°C, pH 7.4, 10 mM Mg2+); Mammalia [Mou 2005]
- 0.682 mM for ATP (pH 8.0, 37°C, recombinant catalytic domain mutant K332A, 10 mM Mg2+); Escherichia coli [Linder 2008]
- 0.69 mM for ATP (wild type enzyme, at pH 9.5, in Tris buffer at 37°C); Yersinia pestis [Gallagher 2011]
- 0.7 mM for ATP (wild type enzyme, at pH 10.0, in Tris buffer at 37°C); Yersinia pestis [Gallagher 2011]
- 0.71 mM for ATP (wild type enzyme, at pH 10.4, in Tris buffer at 37°C); Yersinia pestis [Gallagher 2011]
- 0.75 mM for ATP (mutant enzyme R63A, in the presence of 20 mM Mg2+, at pH 8.5 and 37°C); Yersinia pestis [Gallagher 2011]
- 0.76 mM for ATP (recombinant form VC1-IIC2, 30°C, pH 7.4, 10 mM Mg2+, stimulatory G protein alpha subunits guanosine 5'-(gamma-thio)triphosphate); Mammalia [Mou 2005]
- 0.77 mM for ATP (5mM Mg2+); Ruditapes philippinarum [Valbonesi 2004]
- 0.78 mM for ATP (wild type enzyme, in the presence of 20 mM Mg2+, at pH 8.5 and 37°C); Yersinia pestis [Gallagher 2011]
- 0.8 mM for ATP (30°C, pH 7.5); Homo sapiens [Litvin 2003]
- 0.82 mM for ATP (pH 7.4, 22°C, 5mM Mg2+); Mytilus galloprovincialis [Fabbri 2006]
- 0.85 mM for ATP (recombinant form VC1-IIC2, 30°C, pH 7.4, 10 mM Mg2+, 0.1 mM forskolin, stimulatory G protein alpha subunits guanosine 5'-(gamma-thio)triphosphate); Mammalia [Mou 2005]
- 0.87 mM for ATP (mutant enzyme D55K, in the presence of 20 mM Mg2+, at pH 8.5 and 37°C); Yersinia pestis [Gallagher 2011]
- 0.95 mM for ATP; Rattus norvegicus [Braun 1991]
- 0.97 mM for ATP (recombinant cyaC); Rhizobium etli [Tellez-Sosa 2002]
- 1 mM for ATP (sAC); Rattus norvegicus [Willoughby 2007]
- 1 mM for ATP (soluble isozyme); Rattus norvegicus [Lomovatskaya 2008]
- 1.15 mM for ATP (mutant enzyme E12Q, in the presence of 20 mM Mg2+, at pH 8.5 and 37°C); Yersinia pestis [Gallagher 2011]
- 1.19 mM for ATP (mutant enzyme M140A, in the presence of 20 mM Mg2+, at pH 8.5 and 37°C); Yersinia pestis [Gallagher 2011]
- 1.2 mM for ATP (sAC activity in cytosolic extracts in the presence of Mn2+); Rattus norvegicus [Buck 1999]
- 1.3 mM for ATP (30°C, pH 7.2, 0.1 microM free Ca2+); Bacillus anthracis [Guo 2004]
- 1.38 mM for GTP (wild type enzyme, pH 8.5, 37°C); Yersinia pestis [Gallagher 2011]
- 1.5 mM for ATP (200 kDa form); Bordetella pertussis [Rogel 1988]
- 1.5 mM for ATP (mutant enzyme R338A/D360A, at pH 8.0 and 30°C); Bordetella pertussis [Selwa 2014]
- 1.6 mM for ATP; Saccharomyces cerevisiae [Varimo 1976]
- 1.89 mM for ATP (mutant enzyme F5A, in the presence of 20 mM Mg2+, at pH 8.5 and 37°C); Yersinia pestis [Gallagher 2011]
- 1.9 mM for ATP (whole cells); Bordetella pertussis [Kessin 1986]
- 1.9 mM for diphosphate; Glutamicibacter nicotianae [Takai 1974]
- 13 mM for deoxycAMP; Glutamicibacter nicotianae [Takai 1974]
- 14 mM for cAMP; Glutamicibacter nicotianae [Takai 1974]
- 2 mM for ATP; Bordetella pertussis [Shattuck 1985]
- 2 mM for ATP (47 kDa form); Bordetella pertussis [Rogel 1988]
- 2.2 mM for ATP (mutant enzyme N347A, at pH 8.0 and 30°C); Bordetella pertussis [Selwa 2014]
- 2.2 mM for MgATP2-; Neurospora crassa [Rosenberg 1983]
- 2.29 mM for ATP (mutant enzyme L72A, in the presence of 20 mM Mg2+, at pH 8.5 and 37°C); Yersinia pestis [Gallagher 2011]
- 2.4 mM for ATP (high molecular weight form); Bordetella pertussis [Kessin 1986]
- 2.5 mM for ATP; Alternaria solani [Jayaswal 1985]
- 3 mM for ATP (mutant enzyme R338A/D360A, at pH 8.0 and 30°C); Bordetella pertussis [Selwa 2014]
- 3.5 mM for ATP (recombinant adenylyl cclase, in the presence of Mg2+); Mycobacterium tuberculosis [Reddy 2001]
- 4 mM for ATP; Bos taurus [Herman 1976]
- 4.7 mM for ATP (pH 8.0, 37°C, recombinant catalytic domain mutant S103A, 10 mM Mg2+); Escherichia coli [Linder 2008]
- 5 mM for ATP (recombinant protein); Bos taurus [Tang 1991]

kcat:
- 0.0003 s-1 for ATP (in the presence of Cl-); Synechocystis sp. [Hammer 2006]
- 0.00045 s-1 for ATP (in the presence of HCO3-); Synechocystis sp. [Hammer 2006]
- 0.0057 s-1 for ATP (wild type enzyme, at pH 7.0, in Tris buffer at 37°C); Yersinia pestis [Gallagher 2011]
- 0.0349 s-1 for ATP (wild type enzyme, at pH 7.5, in Tris buffer at 37°C); Yersinia pestis [Gallagher 2011]
- 0.0833-0.25 s-1 for ATP; Rattus norvegicus [Kornblihtt 1981]
- 0.1002 s-1 for ATP (wild type enzyme, at pH 8.0, in Tris buffer at 37°C); Yersinia pestis [Gallagher 2011]
- 0.2519 s-1 for ATP (wild type enzyme, at pH 8.5, in Tris buffer at 37°C); Yersinia pestis [Gallagher 2011]
- 0.4943 s-1 for ATP (wild type enzyme, at pH 9.0, in Tris buffer at 37°C); Yersinia pestis [Gallagher 2011]
- 0.7449 s-1 for ATP (wild type enzyme, at pH 9.5, in Tris buffer at 37°C); Yersinia pestis [Gallagher 2011]
- 0.8368 s-1 for ATP (wild type enzyme, at pH 10.0, in Tris buffer at 37°C); Yersinia pestis [Gallagher 2011]
- 0.889 s-1 for ATP (wild type enzyme, at pH 10.4, in Tris buffer at 37°C); Yersinia pestis [Gallagher 2011]
- 1.33 s-1 for ATP; Bos taurus [Yeager 1985]
- 1.67 s-1 for ATP; Escherichia coli, Glutamicibacter nicotianae [Yang 1983]
- 1180 s-1 for ATP; Bordetella pertussis [Gentile 1990]
- 12 s-1 for ATP; Mammalia [Dessauer 1996]
- 15.5 s-1 for ATP (after activation of soluble AC with the stimulatory G protein alpha protein and GTP-gamma-S in the presence of Mg2+); Rattus norvegicus [Tesmer 1999]
- 2250 s-1 for ATP (mutant enzyme N347A, at pH 8.0 and 30°C); Bordetella pertussis [Selwa 2014]
- 34 s-1 for ATP; Rattus norvegicus [Braun 1991]
- 450 s-1 for ATP; Bordetella pertussis [Shattuck 1985]
- 4600 s-1 for ATP (wild type enzyme, at pH 8.0 and 30°C); Bordetella pertussis [Selwa 2014]
- 6000 s-1 for ATP (mutant enzyme R338A/D360A, at pH 8.0 and 30°C); Bordetella pertussis [Selwa 2014]
- 650 s-1 for ATP (mutant enzyme R338A/D360A, at pH 8.0 and 30°C); Bordetella pertussis [Selwa 2014]
- 8.8 s-1 for ATP (after activation of soluble AC with the stimulatory G protein alpha protein and GTP-gamma-S in the presence of Mn2+); Rattus norvegicus [Tesmer 1999]

kcat/KM:
- 0.00027 mM-1 s-1 for ATP (wild type enzyme, at pH 7.0, in Tris buffer at 37°C); Yersinia pestis [Gallagher 2011]
- 0.00094 mM-1 s-1 for ATP (wild type enzyme, at pH 7.5, in Tris buffer at 37°C); Yersinia pestis [Gallagher 2011]
- 0.00294 mM-1 s-1 for ATP (wild type enzyme, at pH 8.0, in Tris buffer at 37°C); Yersinia pestis [Gallagher 2011]
- 0.01079 mM-1 s-1 for ATP (wild type enzyme, at pH 9.5, in Tris buffer at 37°C); Yersinia pestis [Gallagher 2011]
- 0.01124 mM-1 s-1 for ATP (wild type enzyme, at pH 9.0, in Tris buffer at 37°C); Yersinia pestis [Gallagher 2011]
- 0.01195 mM-1 s-1 for ATP (wild type enzyme, at pH 10.0, in Tris buffer at 37°C); Yersinia pestis [Gallagher 2011]
- 0.01252 mM-1 s-1 for ATP (wild type enzyme, at pH 10.4, in Tris buffer at 37°C); Yersinia pestis [Gallagher 2011]
- 1000 mM-1 s-1 for ATP (mutant enzyme N347A, at pH 8.0 and 30°C); Bordetella pertussis [Selwa 2014]
- 200 mM-1 s-1 for ATP (mutant enzyme R338A/D360A, at pH 8.0 and 30°C); Bordetella pertussis [Selwa 2014]
- 4000 mM-1 s-1 for ATP (mutant enzyme R338A/D360A, at pH 8.0 and 30°C); Bordetella pertussis [Selwa 2014]
- 586 mM-1 s-1 for ATP (wild type enzyme, at pH 8.5, in Tris buffer at 37°C); Yersinia pestis [Gallagher 2011]
- 7600 mM-1 s-1 for ATP (wild type enzyme, at pH 8.0 and 30°C); Bordetella pertussis [Selwa 2014]

Specific activity:
- Vmax 0.010 nmol/min/mg, wild type isoform VI, 30°C; Homo sapiens [Chen-Goodspeed 2005]
- Vmax 0.039 nmol/min/mg, mutant isoform V N1090D, 30°C; Homo sapiens [Chen-Goodspeed 2005]
- Vmax 0.077 nmol/min/mg, wild type isoform V, 30°C; Homo sapiens [Chen-Goodspeed 2005]
- Vmax 0.089 nmol/min/mg, mutant isoform VI F1078S, 30°C; Homo sapiens [Chen-Goodspeed 2005]
- Vmax 212 nmol cAMP produced/min/mg protein; Mycobacterium avium [Shenoy 2005]
- Vmax 66.3 pmol cAMP/min/nmol, ph 7.5, 27°C; Synechocystis sp. PCC 6803 [Masuda 2004]
- Vmax forward reaction 1200/s, pH 7.2, 30°C, 0.1 microM free Ca2+, 147/s pH 7.2, 30°C, 2 microM free Ca2+; Bacillus anthracis [Guo 2004]
- Vmax reverse reaction 2000/s, pH 7.2, 30°C, 0.1 microM free Ca2+, 100-300/s pH 7.2, 30°C, 2 microM free Ca2+; Bacillus anthracis [Guo 2004]
- basal activity 5.6 pmol cAMP /10 min /mg protein, pH7.4, 22°C, 5mM Mg2+; Mytilus galloprovincialis [Fabbri 2006]
- native Cya1, Vmax 65.7 pmol cAMP/min/nmol protein, pH 7.5, 27°C, Vmax 40.5 pmol cAMP/min/nmol protein, pH 7.5, 27°C, 50 mM NaHCO3; Synechocystis sp. [Masuda 2005]
- soluble isozyme sAC activity from Sacytm1Lex/Sacytm1Lex brains, somatic sAC activity in brain is lower than activity in testis, overview; Rattus norvegicus [Farrell 2008b]
- the specific activity of the catalytic domain fragment Cya2-446 and of the holoenzyme is independent of the protein concentration; Escherichia coli [Linder 2008]
- truncated Cya1, Vmax 17.6 pmol cAMP/min/nmol protein, pH 7.5, 27°C, Vmax 10.4 pmol cAMP/min/nmol protein, pH 7.5, 27°C, 50 mM NaHCO3; Synechocystis sp. [Masuda 2005]
- 0.000094 µmol/min/mg (recombinant TczAC activity in membrane extracts); Trypanosoma cruzi [D'Angelo 2002]
- 0.000151 µmol/min/mg (recombinant isozyme AC2 in HEK-293 cells); Mus musculus [Baragli 2008]
- 0.000154 µmol/min/mg (in presence of Mg2+); Synechocystis sp. [Hammer 2006]
- 0.000335 µmol/min/mg (recombinant isozyme AC5 in HEK-293 cells); Mus musculus [Baragli 2008]
- 0.00036 µmol/min/mg (in the presence of 1 mM Mg2+, recombinant C-terminal CyaG domain); Arthrospira platensis [Kasahara 2001]
- 0.001487 µmol/min/mg (chimeric mutant dimer of AC2/AC5); Mus musculus [Baragli 2008]
- 0.0032 µmol/min/mg (recombinant cyaC); Rhizobium etli [Tellez-Sosa 2002]
- 0.005816 µmol/min/mg (in presence of Mn2+); Synechocystis sp. [Hammer 2006]
- 0.011 µmol/min/mg (in the presence of 1 mM Mn2+, recombinant C-terminal CyaG domain); Arthrospira platensis [Kasahara 2001]
- 0.04 µmol/min/mg (recombinant AC expressed from synthetic AC gene PfAC526-884); Plasmodium falciparum [Weber 2003]
- 0.07 µmol/min/mg; Escherichia coli [Reddy 1989]
- 0.281 µmol/min/mg (purified recombinant catalytic domain mutant S106A, 10 mM Mg2+); Escherichia coli [Linder 2008]
- 0.396 µmol/min/mg (purified recombinant catalytic domain mutant K136A, 10 mM Mg2+); Escherichia coli [Linder 2008]
- 0.48 µmol/min/mg (in the presence of physiological ATP concentrations and 1 mM Mn2+); Mycobacterium tuberculosis [Reddy 2001]
- 0.48 µmol/min/mg (purified recombinant catalytic domain mutant W374A, 10 mM Mg2+); Escherichia coli [Linder 2008]
- 0.513 µmol/min/mg (purified recombinant catalytic domain mutant Y394A, 10 mM Mg2+); Escherichia coli [Linder 2008]
- 0.526 µmol/min/mg (purified recombinant catalytic domain mutant K253A, 10 mM Mg2+); Escherichia coli [Linder 2008]
- 0.614 µmol/min/mg (purified recombinant catalytic domain mutant R19A, 10 mM Mg2+); Escherichia coli [Linder 2008]
- 0.665 µmol/min/mg (purified recombinant catalytic domain, 10 mM Mg2+); Escherichia coli [Linder 2008]
- 0.752 µmol/min/mg (purified recombinant catalytic domain mutant E242A, 10 mM Mg2+); Escherichia coli [Linder 2008]
- 0.778 µmol/min/mg (purified recombinant catalytic domain mutant W249A, 10 mM Mg2+); Escherichia coli [Linder 2008]
- 0.8 µmol/min/mg (at 30°C); Aeromonas hydrophila [Sismeiro 1998]
- 100-150 µmol/min/mg; Bos taurus [Herman 1976]
- 12.8 µmol/min/mg; Mammalia [Dessauer 1996]
- 14.69 µmol/min/mg; Oryctolagus cuniculus [Pfeuffer 1991]
- 150 µmol/min/mg; Saccharomyces cerevisiae [Varimo 1976]
- 1600 µmol/min/mg; Bordetella pertussis [Kessin 1986]
- 1685 µmol/min/mg (47 kDa form); Bordetella pertussis [Rogel 1988]
- 2.7 µmol/min/mg; Bos taurus [Wang 1991]
- 32 µmol/min/mg; Escherichia coli [Yang 1983]
- 408 µmol/min/mg; Bordetella pertussis [Gentile 1990]
- 46 µmol/min/mg (forskolin-eluted); Bos taurus [Moos Jr. 1996]
- 466 µmol/min/mg (200 kDa form); Bordetella pertussis [Rogel 1988]
- 53.3 µmol/min/mg (irradiation with blue light, peak wavelength 460 nm, pH 7.5, 23°C); Turneriella parva [Penzkofer 2015]
- 6.3 µmol/min/mg (at 65°C); Aeromonas hydrophila [Sismeiro 1998]
- 6.35 µmol/min/mg; Bos taurus [Herman 1976]
- 608 µmol/min/mg; Bordetella pertussis [Shattuck 1985]
- 630 µmol/min/mg; Medicago sativa [Carricarte 1988]
- 65 µmol/min/mg (recombinant cytosolic domain of type V adenylyl cyclase); Canis lupus familiaris [Hatley 2001]
- 67 µmol/min/mg (recombinant C-terminal cytoplasmic domain of type II adenylyl cyclase); Rattus norvegicus [Hatley 2001]
- 920-3000 µmol/min/mg; Rattus norvegicus [Buck 1999]

Function:
- malfunction (glucose utilization is inhibited in adenylate cyclase deletion mutant CgYA in the presence of acetate); Corynebacterium glutamicum [Cha 2010]
- malfunction (inhibition of adenylyl cyclase in amygdala blocks the effect of audiogenic seizure kindling in genetically epilepsy-prone rats); Rattus norvegicus [Tupal 2010]
- malfunction (knockdown of AC5 and AC6 with siRNA reduces the ability of UDP to decrease cAMP); Mus musculus [von Hayn 2010]
- physiological function (PAC shows adenylyl cyclase activity of ATP to cAMP conversion highly stimulated by blue-light exposure and low adenylyl cyclase activity in the dark. Photoexcitation of PAC in its light-adapted signaling state (BLUFs, secondary BLUF domain photocycling) causes high-efficient fast photo-induced Tyr to flavin electron transfer and charge recombination with weak permanent flavin cofactor degradation likely to covalent binding of reduced flavin to protein); Turneriella parva [Penzkofer 2015]
- physiological function (adenylate cyclase plays an essential role in the acetate metabolism of Corynebacterium glutamicum); Corynebacterium glutamicum [Cha 2010]
- physiological function (adenylyl cyclase activity is required in early-mid erythrocytic stages and functions as the parasite's pH sensor during growth inside red blood cells); Plasmodium falciparum [Salazar 2012]
- physiological function (cardiac-directed adenylyl cyclase 6 expression attenuates left ventricular hypertrophy and dysfunction in cardiomyopathy. Left ventricular contractility is increased, diastolic function is improved and left ventricular dilation is reduced by activation of adenylyl cyclase 6 expression); Mus musculus [Sugano 2011]
- physiological function (hyaluronic acid and heparin are physiological glycosaminoglycans capable of inducing in vitro capacitation in cryopreserved bull sperm, stimulating different enzymatic pathways and intracellular signals modulated by a membrane-associated adenylate cyclase. Hyaluronic acid induces sperm capacitation involving LDH and CK activities, thereby reducing oxidative metabolism, and this process is mediated by membrane-associated adenylate cyclase); Bos taurus [Fernandez 2017]
- physiological function (in primary cultures of dentate granule cells transfected with PAC, short-term elevation of intracellular cAMP levels induces axonal branching but not elongation, whereas long-term cAMP elevation induces both axonal branching and elongation. The temporal dynamics of intracellular cAMP levels regulate axonal branching and elongation through the activation of protein kinase A (PKA) and exchange protein directly activated by cAMP, respectively); Euglena gracilis [Zhou 2016]
- physiological function (in transgenic myocytes overexpressing the enzyme, the sarcoplasmic reticulum Ca2+ content, fractional Ca2+ release, and twitch Ca2+ transient are significantly higher than in wild-type myocytes. Action potential duration is significantly longer in transgenic cells than in wild-type. Overexpressing myocytes developed spontaneous Ca2+ waves in a larger fraction compared with wild-type, particularly when cells were exposed to isoproterenol. Overexpressing hearts have increased levels of SERCA2a, oxidized Ca2+/calmodulin-dependent protein kinase II, and phosphorylation of ryanodine receptors at the CaMKII site, especially after isoproterenol treatment); Mus musculus [Zhao 2015]
- physiological function (isoform AC3 is a likely candidate to fulfill an integrative role in sensory, motor and higher-order information processing in the honeybee brain); Apis mellifera [Fuss 2010]
- physiological function (the Ca2+/calmodulin-dependent enzyme serves as a link between the inositol 1,4,5-trisphosphate/Ca2+ and the cAMP/protein kinase A signalling pathways in the salivary gland of the blowfly and is important for the amplification and optimization of the secretory response); Calliphora vicina [Heindorff 2012]
- physiological function (the Chp chemotaxis-like system regulates intracellular cAMP levels by modulating CyaB activity); Pseudomonas aeruginosa [Fulcher 2010]
- physiological function (the enzyme contains a BLUF (blue light sensor using flavin) photoreceptor domain that senses blue light using a flavin chromophore, linked to an adenylate cyclase domain. A direct pathway links the conformation of the active site Tyr and Gln to a prominent conserved kink in beta4BLUF and from there to the C-terminal BLUF capping helix. The beta4AC-beta5AC tongue is a central toggle that interacts with a regulatory domain to adjust adenylate cyclase opening and to prepare the active site for catalysis); Beggiatoa sp. PS [Lindner 2017]
- physiological function (the enzyme is a key regulator of Pseudomonas aeruginosa virulence); Pseudomonas aeruginosa [Topal 2012]
- physiological function (the enzyme is involved in the activation of L-type Ca2+ channels in a HCO3--dependent braking pathway that results in elevated intracellular Ca2+ and activation of BK channels); Rattus norvegicus [Imber 2014]
- physiological function (transmembrane adenylyl cyclase regulates amphibian sperm motility through protein kinase A activation); Rhinella arenarum [O'Brien 2011]

Expression:
- addition of GTP/Mn2+ reveals the cyclase domain to be constitutively active; Catenaria anguillulae [Scheib 2018]
- up-regulated (in SK-N-SH human neuroblastoma cells, morphine significantly increases RNA transcript and protein levels of type I adenylate cyclase); Homo sapiens [Koshimizu 2010]
- up-regulated (isoform AC6 expression is stimulated by forskolin and isoproterenol (0.01 mM)); Rattus norvegicus [Gao 2011]
- up-regulated (photoactivated adenylyl cyclase activity is increased 300fold in the light); Beggiatoa sp. [Stierl 2011]

References:
[Rogel 1988] Rogel, A.; Farfel, Z.; Goldschmidt, S.; Shiloach, J.; Hanski, E. Bordetella pertussis adenylate cyclase. Identification of multiple forms of the enzyme by antibodies (1988), J. Biol. Chem., 263, 13310-13316.
[Carricarte 1988] Carricarte, V.C.; Bianchini, G.M.; Muschietti, J.P.; Tellez-Inon, M.T.; Perticari, A.; Torres, N.; Flawia, M.M. Adenylate cyclase activity in a higher plant, alfalfa (Medicago sativa) (1988), Biochem. J., 249, 807-811.
[Kessin 1986] Kessin, R.H.; Franke, J. Secreted adenylate cyclase of Bordetella pertussis: calmodulin requirements and partial purification of two forms (1986), J. Bacteriol., 166, 290-296.
[Shattuck 1985] Shattuck, R.L.; Oldenburg, D.J.; Storm, D.R. Purification and characterization of a calmodulin-sensitive adenylate cyclase from Bordetella pertussis (1985), Biochemistry, 24, 6356-6362.
[Jayaswal 1985] Jayaswal, R.K.; Bressan, R.A.; Handa, A.K. Adenylate cyclase form the phytopathogenic fungus Alternaria solani (1985), FEMS Microbiol. Lett., 27, 313-318.
[Yeager 1985] Yeager, R.E.; Heideman, W.; Rosenberg, G.B.; Storm, D.R. Purification of the calmodulin-sensitive adenylate cyclase from bovine cerebral cortex (1985), Biochemistry, 24, 3776-3783.
[Yang 1983] Yang, J.K.; Epstein, W. Purification and characterization of adenylate cyclase from Escherichia coli K12 (1983), J. Biol. Chem., 258, 3750-3758.
[Rosenberg 1983] Rosenberg, G.B.; Pall, M.L. Characterization of an ATP-Mg2+-dependent guanine nucleotide-stimulated adenylate cyclase from Neurospora crassa (1983), Arch. Biochem. Biophys., 221, 243-253.
[Kornblihtt 1981] Kornblihtt, A.R.; Flawia, M.M.; Torres, H.N. Manganese ion dependent adenylate cyclase activity in rat testes: purification and properties (1981), Biochemistry, 20, 1262-1267.
[Dessauer 1996] Dessauer, C.W.; Gilman, A.G. Purification and characterization of a soluble form of mammalian adenylyl cyclase (1996), J. Biol. Chem., 271, 16967-16974.
[Braun 1991] Braun, T. Purification of soluble form of adenylyl cyclase from testes (1991), Methods Enzymol., 195, 130-136.
[Varimo 1976] Varimo, K.; Londesborough, J. Solubilization and other studies on adenylate cyclase of baker s yeast (1976), Biochem. J., 159, 363-370.
[Herman 1976] Herman, C.A.; Zahler, W.L.; Doak, G.A.; Campbell, B.J. Bull sperm adenylate cyclase: localization and partial characterization (1976), Arch. Biochem. Biophys., 177, 622-629.
[Pfeuffer 1991] Pfeuffer, E.; Mollner, S.; Pfeuffer, T. Purification of adenylyl cyclase from heart and brain (1991), Methods Enzymol., 195, 83-91.
[Takai 1974] Takai, K.; Kurashina, Y.; Suzuki-Hori, C.; Okamoto, H.; Hayaishi, O. Adenylate cyclase from Brevibacterium liquefaciens. I. Purification, crystallization, and some properties (1974), J. Biol. Chem., 249, 1965-1972.
[Gentile 1990] Gentile, F.; Knipling, L.G.; Sackett, D.L.; Wolff, J. Invasive adenylyl cyclase of Bordetella pertussis. Physical, catalytic, and toxic properties (1990), J. Biol. Chem., 265, 10686-10692.
[Tang 1991] Tang, W.J.; Krupinski, J.; Gilman, A.G. Expression and characterization of calmodulin-activated (type I) adenylylcyclase (1991), J. Biol. Chem., 266, 8595-8603.
[Sismeiro 1998] Sismeiro, O.; Trotot, P.; Bibille, F.; Vivares, C.; Danchin, A. Aeromonas hydrophila adenylyl cyclase 2: a new class of adenylyl cyclases with thermophilic properties and sequence similarities to proteins from hyperthermophilic archaebacteria (1998), J. Bacteriol., 180, 3339-3344.
[Reddy 1989] Reddy, P.; Peterkofsky, A.; McKenney, K. Hyperexpression and purification of Escherichia coli adenylate cyclase using a vector designed for expression of lethal gene products (1989), Nucleic Acids Res., 17, 10473-10488.
[Moos Jr. 1996] Moos Jr., M.; Morris, D.I.; Robbins, J.; Appel, L.; Seamon, K.B. Purification of bovine brain adenylyl cyclase with a novel derivative of forskolin: evidence for a high specific activity form of the enzyme (1996), Prep. Biochem. Biotechnol., 26, 155-167.
[Wang 1991] Wang, P.; Storm, D.R. Purification and characterization of calmodulin-sensitive adenylyl cyclase from bovine brain (1991), Methods Enzymol., 195, 65-82.
[Weber 2003] Weber, J.H.; Vishnyakov, A.; Hambach, K.; Schultz, A.; Schultz, J.E.; Linder, J.U. Adenylyl cyclases from Plasmodium, Paramecium and Tetrahymena are novel ion channel/enzyme fusion proteins (2003), Cell. Signal., 16, 115-125.
[Tellez-Sosa 2002] Tellez-Sosa, J.; Soberon, N.; Vega-Segura, A.; Torres-Marquez, M.E.; Cevallos, M.A. The Rhizobium etli cyaC product: characterization of a novel adenylate cyclase class (2002), J. Bacteriol., 184, 3560-3568.
[Kasahara 2001] Kasahara, M.; Unno, T.; Yashiro, K.; Ohmori, M. CyaG, a novel cyanobacterial adenylyl cyclase and a possible ancestor of mammalian guanylyl cyclases (2001), J. Biol. Chem., 276, 10564-10569.
[Reddy 2001] Reddy, S.K.; Kamireddi, M.; Dhanireddy, K.; Young, L.; Davis, A.; Reddy, P.T. Eukaryotic-like adenylyl cyclases in Mycobacterium tuberculosis H37Rv: cloning and characterization (2001), J. Biol. Chem., 276, 35141-35149.
[D'Angelo 2002] D'Angelo, M.A.; Montagna, A.E.; Sanguineti, S.; Torres, H.N.; Flawia, M.M. A Novel Calcium-stimulated Adenylyl Cyclase from Trypanosoma cruzi, Which Interacts with the Structural Flagellar Protein Paraflagellar Rod (2002), J. Biol. Chem., 277, 35025-35034.
[Litvin 2003] Litvin, T.N.; Kamenetsky, M.; Zarifyan, A.; Buck, J.; Levin, L.R. Kinetic Properties of "Soluble" Adenylyl Cyclase. Synergism between calcium and bicarbonate (2003), J. Biol. Chem., 278, 15922-15926.
[Hatley 2001] Hatley, M.E.; Gilman, A.G.; Sunahara, R.K. Expression, purification, and assay of cytosolic (catalytic) domains of membrane-bound mammalian adenylyl cyclases (2001), Methods Enzymol., 345, 127-140.
[Buck 1999] Buck, J.; Sinclair, M.L.; Schapal, L.; Cann, M.J.; Levin, L.R. Cytosolic adenylyl cyclase defines a unique signaling molecule in mammals (1999), Proc. Natl. Acad. Sci. USA, 96, 79-84.
[Tesmer 1999] Tesmer, J.J.G.; Sunahara, R.K.; Johnson, R.A.; Gosselin, G.; Gilman, A.G.; Sprang, S.R. Two-metal-ion catalysis in adenylyl cyclase (1999), Science, 285, 756-760.
[Fabbri 2006] Fabbri, E.; Capuzzo, A. Adenylyl cyclase activity and its modulation in the gills of Mytilus galloprovincialis exposed to Cr6+ and Cu2+ (2006), Aquat. Toxicol., 76, 59-68.
[Shenoy 2005] Shenoy, A.R.; Srinivas, A.; Mahalingam, M.; Visweswariah, S.S. An adenylyl cyclase pseudogene in Mycobacterium tuberculosis has a functional ortholog in Mycobacterium avium (2005), Biochimie, 87, 557-563.
[Masuda 2004] Masuda, S.; Ono, T.a. Biochemical characterization of the major adenylyl cyclase, Cya1, in the cyanobacterium Synechocystis sp. PCC 6803 (2004), FEBS Lett., 577, 255-258.
[Masuda 2005] Masuda, S.; Ono, T.a. Adenylyl cyclase activity of Cya1 from the cyanobacterium Synechocystis sp. strain PCC 6803 is inhibited by bicarbonate (2005), J. Bacteriol., 187, 5032-5035.
[Guo 2004] Guo, Q.; Shen, Y.; Zhukovskaya, N.L.; Florian, J.; Tang, W.J. Structural and Kinetic Analyses of the Interaction of Anthrax Adenylyl Cyclase Toxin with Reaction Products cAMP and Pyrophosphate (2004), J. Biol. Chem., 279, 29427-29435.
[Chen-Goodspeed 2005] Chen-Goodspeed, M.; Lukan, A.N.; Dessauer, C.W. Modeling of Gas and Gai Regulation of Human Type V and VI Adenylyl Cyclase (2005), J. Biol. Chem., 280, 1808-1816.
[Mou 2005] Mou, T.C.; Gille, A.; Fancy, D.A.; Seifert, R.; Sprang, S.R. Structural basis for the inhibition of mammalian membrane adenylyl cyclase by 2 '(3')-O-(N-methylanthraniloyl)-guanosine 5 '-triphosphate (2005), J. Biol. Chem., 280, 7253-7261.
[Valbonesi 2004] Valbonesi, P.; Caselli, F.; Capuzzo, A.; Fabbri, E. Modulation of adenyl cyclase activity in the gills of Tapes philippinarum (2004), J. Exp. Zool. A, 301, 952-960.
[Hammer 2006] Hammer, A.; Hodgson, D.R.; Cann, M.J. Regulation of prokaryotic adenylyl cyclases by CO2 (2006), Biochem. J., 396, 215-218.
[Willoughby 2007] Willoughby, D.; Cooper, D.M. Organization and Ca2+ regulation of adenylyl cyclases in cAMP microdomains (2007), Physiol. Rev., 87, 965-1010.
[Linder 2008] Linder, J.U. Structure-function relationships in Escherichia coli adenylate cyclase (2008), Biochem. J., 415, 449-454.
[Baragli 2008] Baragli, A.; Grieco, M.L.; Trieu, P.; Villeneuve, L.R.; Hebert, T.E. Heterodimers of adenylyl cyclases 2 and 5 show enhanced functional responses in the presence of Galpha s (2008), Cell. Signal., 20, 480-492.
[Lomovatskaya 2008] Lomovatskaya, L.A.; Romanenko, A.S.; Filinova, N.V. Plant adenylate cyclases (2008), J. Recept. Signal Transduct. Res., 28, 531-542.
[Farrell 2008b] Farrell, J.; Ramos, L.; Tresguerres, M.; Kamenetsky, M.; Levin, L.R.; Buck, J. Somatic soluble adenylyl cyclase isoforms are unaffected in Sacy tm1Lex/Sacy tm1Lex knockout mice (2008), PLoS ONE, 3, e3251.
[von Hayn 2010] von Hayn, K.; Werthmann, R.C.; Nikolaev, V.O.; Hommers, L.G.; Lohse, M.J.; Buenemann, M. Gq-mediated Ca2+ signals inhibit adenylyl cyclases 5/6 in vascular smooth muscle cells (2010), Am. J. Physiol. Cell Physiol., 298, C324-C332.
[Cha 2010] Cha, P.H.; Park, S.Y.; Park, S.Y.; Moon, M.W.; Subhadra, B.; Oh, T.K.; Kim, E.; Kim, J.F.; Lee, J.K. Characterization of an adenylate cyclase gene (cyaB) deletion mutant of Corynebacterium glutamicum ATCC 13032 (2010), Appl. Microbiol. Biotechnol., 85, 1061-1068.
[Koshimizu 2010] Koshimizu, T.A.; Tsuchiya, H.; Tsuda, H.; Fujiwara, Y.; Shibata, K.; Hirasawa, A.; Tsujimoto, G.; Fujimura, A. Inhibition of heat shock protein 90 attenuates adenylate cyclase sensitization after chronic morphine treatment (2010), Biochem. Biophys. Res. Commun., 392, 603-607.
[Tupal 2010] Tupal, S.; Faingold, C. Inhibition of adenylyl cyclase in amygdala blocks the effect of audiogenic seizure kindling in genetically epilepsy-prone rats (2010), Neuropharmacology, 59, 107-111.
[Sugano 2011] Sugano, Y.; Lai, N.C.; Gao, M.H.; Firth, A.L.; Yuan, J.X.; Lew, W.Y.; Hammond, H.K. Activated expression of cardiac adenylyl cyclase 6 reduces dilation and dysfunction of the pressure-overloaded heart (2011), Biochem. Biophys. Res. Commun., 405, 349-355.
[O'Brien 2011] O'Brien, E.D.; Krapf, D.; Cabada, M.O.; Visconti, P.E.; Arranz, S.E. Transmembrane adenylyl cyclase regulates amphibian sperm motility through protein kinase A activation (2011), Dev. Biol., 350, 80-88.
[Fuss 2010] Fuss, N.; Mujagic, S.; Erber, J.; Wachten, S.; Baumann, A. Biochemical properties of heterologously expressed and native adenylyl cyclases from the honeybee brain (Apis mellifera L.) (2010), Insect Biochem. Mol. Biol., 40, 573-580.
[Stierl 2011] Stierl, M.; Stumpf, P.; Udwari, D.; Gueta, R.; Hagedorn, R.; Losi, A.; Gaertner, W.; Petereit, L.; Efetova, M.; Schwarzel, M.; Oertner, T.G.; Nagel, G.; Hegemann, P. Light modulation of cellular cAMP by a small bacterial photoactivated adenylyl cyclase, bPAC, of the soil bacterium Beggiatoa (2011), J. Biol. Chem., 286, 1181-1188.
[Gallagher 2011] Gallagher, D.T.; Kim, S.K.; Robinson, H.; Reddy, P.T. Active-site structure of class IV adenylyl cyclase and transphyletic mechanism (2011), J. Mol. Biol., 405, 787-803.
[Fulcher 2010] Fulcher, N.B.; Holliday, P.M.; Klem, E.; Cann, M.J.; Wolfgang, M.C. The Pseudomonas aeruginosa Chp chemosensory system regulates intracellular cAMP levels by modulating adenylate cyclase activity (2010), Mol. Microbiol., 76, 889-904.
[Gao 2011] Gao, M.H.; Tang, T.; Lai, N.C.; Miyanohara, A.; Guo, T.; Tang, R.; Firth, A.L.; Yuan, J.X.; Hammond, H.K. Beneficial effects of adenylyl cyclase type 6 (AC6) expression persist using a catalytically inactive AC6 mutant (2011), Mol. Pharmacol., 79, 381-388.
[Imber 2014] Imber, A.N.; Santin, J.M.; Graham, C.D.; Putnam, R.W. A HCO3--dependent mechanism involving soluble adenylyl cyclase for the activation of Ca2+ currents in locus coeruleus neurons (2014), Biochim. Biophys. Acta, 1842, 2569-2578.
[Heindorff 2012] Heindorff, K.; Blenau, W.; Walz, B.; Baumann, O. Characterization of a Ca2+/calmodulin-dependent AC1 adenylyl cyclase in a non-neuronal tissue, the blowfly salivary gland (2012), Cell Calcium, 52, 103-112.
[Selwa 2014] Selwa, E.; Davi, M.; Chenal, A.; Sotomayor-Perez, A.C.; Ladant, D.; Malliavin, T.E. Allosteric activation of Bordetella pertussis adenylyl cyclase by calmodulin: molecular dynamics and mutagenesis studies (2014), J. Biol. Chem., 289, 21131-21141.
[Topal 2012] Topal, H.; Fulcher, N.B.; Bitterman, J.; Salazar, E.; Buck, J.; Levin, L.R.; Cann, M.J.; Wolfgang, M.C.; Steegborn, C. Crystal structure and regulation mechanisms of the CyaB adenylyl cyclase from the human pathogen Pseudomonas aeruginosa (2012), J. Mol. Biol., 416, 271-286.
[Salazar 2012] Salazar, E.; Bank, E.M.; Ramsey, N.; Hess, K.C.; Deitsch, K.W.; Levin, L.R.; Buck, J. Characterization of Plasmodium falciparum adenylyl cyclase-beta and its role in erythrocytic stage parasites (2012), PLoS ONE, 7, e39769.
[Zhao 2015] Zhao, Z.; Babu, G.; Wen, H.; Fefelova, N.; Gordan, R.; Sui, X.; Yan, L.; Vatner, D.; Vatner, S.; Xie, L. Overexpression of adenylyl cyclase type 5 (AC5) confers a proarrhythmic substrate to the heart (2015), Am. J. Physiol., 308, H240-H249 .
[Fernandez 2017] Fernandez, S.; Cordoba, M. A membrane-associated adenylate cyclase modulates lactate dehydrogenase and creatine kinase activities required for bull sperm capacitation induced by hyaluronic acid (2017), Anim. Reprod. Sci., 179, 80-87 .
[Lindner 2017] Lindner, R.; Hartmann, E.; Tarnawski, M.; Winkler, A.; Frey, D.; Reinstein, J.; Meinhart, A.; Schlichting, I. Photoactivation mechanism of a bacterial light-regulated adenylyl cyclase (2017), J. Mol. Biol., 429, 1336-1351 .
[Penzkofer 2015] Penzkofer, A.; Tanwar, M.; Veetil, S.; Kateriya, S. Photo-dynamics of photoactivated adenylyl cyclase TpPAC from the spirochete bacterium Turneriella parva strain HT (2015), J. Photochem. Photobiol. B, 153, 90-102 .
[Scheib 2018] Scheib, U.; Broser, M.; Constantin, O.M.; Yang, S.; Gao, S.; Mukherjee, S.; Stehfest, K.; Nagel, G.; Gee, C.E.; Hegemann, P5 Rhodopsin-cyclases for photocontrol of cGMP/cAMP and 2.3 A structure of the adenylyl cyclase domain (2018), Nat. Commun., 9, 2046 .
[Zhou 2016] Zhou, Z.; Tanaka, K.; Matsunaga, S.; Iseki, M.; Watanabe, M.; Matsuki, N.; Ikegaya, Y.; Koyama, R. Photoactivated adenylyl cyclase (PAC) reveals novel mechanisms underlying cAMP-dependent axonal morphogenesis (2016), Sci. Rep., 5, 19679 .